One lipid class (a kind of alpha-L-fucosyl-(1->3)-[beta-D-galactosyl-(1->4)]-N-acetyl-beta-D-glucosaminyl-(1->3)-beta-D-galactosyl-(1->3)-N-acetyl-beta-D-galactosaminyl-(1->4)-[N-acetyl-alpha-neuraminosyl-(2->3)]-beta-D-galactosyl-(1->4)-beta-D-glucosyl-(11')-ceramide(1-)), from SwissLipids.
SMILES: O([C@@H]1[C@H](O[C@@H](OC[C@@H]([C@@H]([C@@H](CCCCCCCCCCCCCC)O)O)NC(*)=O)[C@@H]([C@H]1O)O)CO)[C@H]2[C@@H]([C@H]([C@H]([C@H](O2)CO)O[C@H]3[C@@H]([C@H]([C@H]([C@H](O3)CO)O)O[C@H]4[C@@H]([C@H]([C@H]([C@H](O4)CO)O)O[C@H]5[C@@H]([C@H]([C@@H]([C@H](O5)CO)O[C@H]6[C@@H]([C@H]([C@H]([C@H](O6)CO)O)O)O)O[C@@H]7O[C@H]([C@H]([C@H]([C@@H]7O)O)O)C)NC(C)=O)O)NC(C)=O)O[C@@]8(C[C@@H]([C@H]([C@@](O8)([C@@H]([C@@H](CO)O)O)[H])NC(C)=O)O)C(=O)[O-])O

Name of this entry: Ganglioside Lex-GM1(t18:0).